# protein angel
KEGG ortholog K18729
Symbol: ANGEL

[Functional classification]
KEGG Orthology (KO) > Brite Hierarchies > Protein families: genetic information processing > Messenger RNA biogenesis
Messenger RNA biogenesis > Eukaryotic type > mRNA surveillance and transport factors > Transport factors > eIF4F and regulatory proteins

[Genes in model organisms]
Homo sapiens (human): ANGEL1, ANGEL2
Mus musculus (house mouse): Angel2, Angel1
Drosophila melanogaster (fruit fly): angel
Caenorhabditis elegans (nematode): angl-1
Rattus norvegicus (rat): Angel2, Angel1
Danio rerio (zebrafish): angel2, angel1

[Cross-references]
COG: COG5239

[References]
Morris JZ et al. twin, a CCR4 homolog, regulates cyclin poly(A) tail length to permit Drosophila oogenesis. Development 132:1165-74 (2005) doi:10.1242/dev.01672
